Identification of the Potential Key Genes and Pathways Involved in Lens Changes of High Myopia
Identification of the Potential Key Genes and Pathways Involved in Lens Changes of High Myopia. Weixia Lai, et al. Int J Gen Med. 2022;15:2867-2875. PMC8922318, F6

Genes of clusters 1 and 2 in calcium signaling pathway. Red represents up-regulated, and green represents down-regulated. GF includes EGF and FGF9 in cluster 2; NCX represent SLC8A2 in cluster 1; CaV2 represents CACNA1B in cluster 1; RTK represents FGFR4 in cluster 2; RYR represents RYR3 in cluster 1; CAMK represents CAMK2A in cluster 1.

Automatic matches of the figure's words to Homo sapiens gene names (unchecked): CAV2, CAV3, BCR, PI3, HRC, PLN, TRDN, MCU, TNC
